DNA-directed RNA polymerase holoenzyme complex, Sigma fecI variant
Organism: Escherichia coli K-12
Complex Portal accession: CPX-4888
Also called: DNA-directed RNA polymerase holoenzyme complex, fecI variant; DNA-directed RNA polymerase holoenzyme complex, Sigma19; DNA-directed RNA polymerase holoenzyme complex, ferric citrate transport variant
Assembly: Heterohexamer

Catalyzes the transcription of RNA from an DNA template by acting as a nucleotidyl transferase that polymerizes ribonucleotides at the 3' end of an RNA transcript. Five subunits, rpoA/alpha, rpoB/beta, rpoC/beta' and rpoZ/omega form the catalytic core. To initiate promoter specific DNA transcription, the core enzyme has to bind a sigma factor, which helps to direct the polymerase to specific promoters. fecI is required for initiation of transcription of the ferric citrate transport genes required for the receptor of the ferric-citrate outer membrane transporter complex (CPX-3576) and the components of the ferric-citrate ABC transporter complex (CPX-4403).

Properties: The RNAP holoenzyme structure resembles a crab claw with two pincers that generating a cleft for template DNA entry into the enzyme active site, located at the bottom of the cleft. The rpoC subunit forms one pincer, the clamp, and the rpoB subunit forms the other pincer. The clamp changes its position by moving between open and closed states. The formation of the alpha dimer is the first step in RNAP biogenesis and it acts as a scaffold for assembling the two largest subunits beta and beta-prime. One of the alpha subunits binds only to the beta subunit while the second alpha subunit largely contacts the beta-prime subunit but also makes minor contacts with the beta subunit. The omega subunit is the last component to assemble into the core complex and and binds mainly to the beta-prime subunit. The active site is formed by two double-psi beta-barrel domains, one from each of the rpoB and rpoC subunits.

Gene Ontology: DNA-templated transcription, initiation (GO:0006352); cellular iron ion homeostasis (GO:0006879); regulation of DNA-templated transcription, initiation (GO:2000142); cytosolic DNA-directed RNA polymerase complex (GO:0000345); DNA binding (GO:0003677); DNA-directed 5'-3' RNA polymerase activity (GO:0003899)

Components:
- magnesium(2+) (CHEBI:18420), 1 copy
- zinc(2+) (CHEBI:29105), 2 copies
- rpoA (DNA-directed RNA polymerase subunit alpha, UniProt P0A7Z4), 2 copies
- rpoZ (DNA-directed RNA polymerase subunit omega, UniProt P0A800), 1 copy
- rpoC (DNA-directed RNA polymerase subunit beta', UniProt P0A8T7), 1 copy
- rpoB (DNA-directed RNA polymerase subunit beta, UniProt P0A8V2), 1 copy
- fecI (Ferric citrate uptake sigma factor FecI, UniProt P23484), 1 copy

EC: 2.7.7.6
Rhea reactions: RHEA:21248
PDB structures: 3lu0
Evidence: biological system reconstruction evidence based on paralogy evidence used in manual assertion (ECO:0005546)
References: PMID 30109846, PMID 12644513